chitin degradation locus of Collimonas fungivorans (PUL0292)
============================================================

Experimentally studied polysaccharide utilization locus (dbCAN-PUL).
Substrate: chitin
Direction: degradation
Organism: Collimonas fungivorans
Genome: EU599185.1, 495-16938 
Loci: ACF93782.1-ACF93795.1
Evidence: enzyme activity assay
PMID: 18671744
CAZyme families: GH16,GH3
Paper: Identification and characterization of genes underlying chitinolysis in Collimonas fungivorans Ter331. 18671744, FEMS Microbiol Ecol. 2008 Oct;66(1):123-35. doi: 10.1111/j.1574-6941.2008.00547.x. Epub 2008 Jul 30.

Through a combinatorial approach of plasposon mutagenesis, genome mining, and heterologous expression, we identified genes contributing to the chitinolytic phenotype of bacterium Collimonas fungivorans Ter331. One of five mutants with abolished ability to hydrolyze colloidal chitin carried its plasposon in the chiI gene coding for an extracellular endochitinase. Two mutants were affected in the promoter of chiP-II coding for an outer-membrane transporter of chitooligosaccharides. The remaining two mutations were linked to chitobiose/N-acetylglucosamine uptake. Thus, our model for the Collimonas chitinolytic system assumes a positive feedback regulation of chitinase activity by chitin degradation products. A second chitinase gene, chiII, coded for an exochitinase that preferentially released chitobiose from chitin analogs. Genes hexI and hexII showed coding resemblance to N-acetylglucosaminidases, and the activity of purified HexI protein towards chitin analogs suggested its role in converting chitobiose to N-acetylglucosamine. The hexI gene clustered with chiI, chiII, and chiP-II in one locus, while chitobiose/N-acetylglucosamine uptake genes colocalized in another. Both loci contained genes for conversion of N-acetylglucosamine to fructose-6-phosphate, confirming that C. fungivorans Ter331 features a complete chitin pathway. No link could be established between chitinolysis and antifungal activity of C. fungivorans Ter331, suggesting that the bacterium's reported antagonism towards fungi relies on other mechanisms.

Genes in order:

chiI, 496-1740 (+)
chiI, 1847-2182 (-)
chiII, 2353-3513 (-): CAZyme, GH0 + GH16
chiII, 3531-4451 (-)
ampG, 4457-5758 (-)
hexI, 5755-7320 (-): CAZyme, GH3
nagB1, 7378-8388 (-): signal transduction protein, SIS,SIS
nagQ, 9559-10293 (-): transcription factor, GntR,DBD-SUPERFAMILY + 0039384
nagK1, 10287-11261 (-)
exbD2, 11400-11834 (-): transporter, TC 1.A.30.2.7
exbD1, 11952-12380 (-): transporter, TC 1.A.30.2.7
TonB, 13381-14031 (-)
exbB, 12383-13303 (-): transporter, TC 1.B.14.12.1
exbB, 14266-16938 (-)